Pathway figure: Proposed model for AITC-mediated mitochondrial injury and apoptosis
Paper: Mitochondrial translocation of cofilin is required for allyl isothiocyanate-mediated cell death via ROCK1/PTEN/PI3K signaling pathway. Guo-bing Li, et al. Cell Commun Signal. 2013;11:50-50. PMC3734051, Figure 7

Caption: A proposed model for AITC-mediated mitochondrial injury and apoptosis. AITC-induced cell death in which ROCK1 activation represents the primary insult, leading in turn to PTEN activation and PI3K inactivation, resulting in PP1 and PP2A activation, and dephosphorylation of cofilin, which binds to G-actin and translocates to mitochondria, and culminating in cytochrome c release, caspases activation and apoptosis.
